Pathway figure: STAT3 suppresses EMT by promoting GSK3Beta-mediated phosphorylation and proteasomal degradation of SNAI-1 in IEC
Paper: STAT3: An Anti-Invasive Factor in Colorectal Cancer?. Petrus Rudolf de Jong, et al. Cancers (Basel). 2014 Sep;6(3):1394-1407. PMC4190547, F3
Automatic matches of the figure's words to Homo sapiens gene names (unchecked): AKT1, GSK3B, SNAI1, STAT3, AKT3, SNAI3, SNAI2, AKT2

Caption: STAT3 suppresses EMT by promoting GSK3β-mediated phosphorylation and proteasomal degradation of SNAI-1 in IEC. STAT3 inhibits phosphorylation of GSK3β (active), which phosphorylates SNAI-1, leading to ubiquitination and degradation. Consequently, epithelial cell markers, such as claudins, are upregulated and mesenchymal markers, such as vimentin and fibronectin, are down-regulated. When STAT3 is deleted from IEC, unknown environmental cue(s) induce phosphorylation of GSK3β (inactive), most likely via the Akt pathway, leading to accumulation of SNAI and EMT.
